Organism: Yersinia pseudotuberculosis serotype IB (strain PB1/+)

Member: L-rhamnose mutarotase, gene rhaM (YPTS_0404), UniProt B2K1V8, EC 5.1.3.32
  alpha-L-rhamnose = beta-L-rhamnose [RHEA:25584]
  Location: Cytoplasm
  Function: Involved in the anomeric conversion of L-rhamnose.
  Evidence for the pathway: by sequence model

Pathway: L-rhamnose metabolism (carbohydrate metabolism) in Yersinia pseudotuberculosis serotype IB (strain PB1/+).
